Pathway figure: Using DeDaL for visualizing Fanconi pathway in breast cancer
Paper: DeDaL: Cytoscape 3 app for producing and morphing data-driven and structure-driven network layouts. Urszula Czerwinska, et al. BMC Syst Biol. 2015;9:46. PMC4535771, F1
Candidate Homo sapiens genes, from OCR of the figure and alias matching: BLM, AN, ANC

Caption: Using DeDaL for visualizing Fanconi pathway in breast cancer. Top row: standard organic layout (left), PCA-based DDL (right), morphing two previous layouts at half-distance (middle). Bottom row from left to right: PCA-based DDL computed only for basal-like tumors (note change in position of BRCA1 gene), PCA applied to network-smoothed profile, DDL computed using elastic map (elmap) algorithm for computing non-linear principal manifold. Red color denotes larger positive values of the t-test computed for the difference between basal-like and non basal-like groups of samples, green color corresponds to negative values of the t-test
